Reaction: 1,2-Diacyl-sn-glycerol(16:0/14:0) (MNXM1091510) + CDP-choline (MNXM1103046) = Phosphatidylcholine(16:0/14:0) (MNXM1093718) + CMP (MNXM1103302)
Not balanced or not checked.

The same reaction in each source database:
- BiGG: CMP C9H12N3O8P + H+ + Phosphatidylcholine(16:0/14:0) = CDPcholine C14H25N4O11P2 + 1,2-Diacyl-sn-glycerol(16:0/14:0)

Names: CDP-choline: diacylglycerol choline phosphotransferase (16:0/14:0)

Source identifiers: BiGG CHOPT_PALM_MYRS_c
MetaNetX MNXR155276
